Phloretin
Homo sapiens, Comparative Toxicogenomics Database, MeSH D010693

Phloretin results in decreased activity of protein:
- UGT1A1, UGT1A10, UGT1A3, UGT1A6, UGT1A7, UGT1A8, UGT1A9, UGT2B15, UGT2B17, UGT2B4, UGT2B7 (PMID 35868516)
- GSK3B (PMID 16968061)
- SLC2A1 (PMID 14642735)
- SLC9A1 (PMID 12765964)
- SLC9B2 (PMID 18000046)

Phloretin binds to protein:
- ESR2 (PMID 12224631)
- SHBG (PMID 25349334)

Phloretin results in decreased expression of mRNA:
- NOS3 (PMID 20021702)

Phloretin results in decreased expression of protein:
- SLC2A2 (PMID 26616219)

Phloretin results in decreased activity of protein alternative form:
- SLC9A1 (PMID 12765964)

Interactions in context:
- [Ruthenium binds to Phloretin] which results in decreased expression of AKT1 protein (PMID 34896434)
- Phloretin inhibits the reaction [AQP9 protein results in increased uptake of Lactic Acid] (PMID 28798983)
- Phloretin inhibits the reaction [AQP9 protein results in increased uptake of Selenic Acid analog] (PMID 28798983)
- Phloretin inhibits the reaction [AQP9 protein results in increased uptake of Selenious Acid] (PMID 28798983)
- Phloretin inhibits the reaction [SYT1 protein inhibits the reaction [Paraquat results in increased cleavage of CASP3 protein]] (PMID 39059605)
- [Ruthenium binds to Phloretin] which results in increased cleavage of CASP3 protein (PMID 34896434)
- [Ruthenium binds to Phloretin] which results in decreased expression of and results in increased cleavage of CASP9 protein (PMID 34896434)
- Phloretin inhibits the reaction [Lipopolysaccharides results in increased expression of CCL2 protein] (PMID 24707119)
- Phloretin inhibits the reaction [Lipopolysaccharides results in increased expression of CCL5 protein] (PMID 24707119)
- [Ruthenium binds to Phloretin] which results in increased expression of CDKN1A protein (PMID 34896434)
- Phloretin inhibits the reaction [Lipopolysaccharides results in increased expression of CSF3 protein] (PMID 24707119)
- Phloretin inhibits the reaction [Tetrachlorodibenzodioxin results in increased activity of CYP1A1 protein] (PMID 17177569)
- Phloretin inhibits the reaction [Tetrachlorodibenzodioxin results in increased expression of CYP1A1 mRNA] (PMID 17177569)
- Phloretin inhibits the reaction [Tetrachlorodibenzodioxin results in increased expression of CYP1A1 protein] (PMID 17177569)
- [Ruthenium binds to Phloretin] which results in decreased expression of EGFR protein (PMID 34896434)
- Phloretin binds to and results in increased activity of ESR1 protein (PMID 9751507)
- Phloretin binds to and results in increased activity of ESR2 protein (PMID 9751507)
- Phloretin inhibits the reaction [Lipopolysaccharides results in increased expression of IFNG protein] (PMID 24707119)
- Phloretin inhibits the reaction [Lipopolysaccharides results in increased expression of IL10 protein] (PMID 24707119)
- Phloretin inhibits the reaction [Lipopolysaccharides results in increased expression of IL1A protein] (PMID 24707119)
- Phloretin inhibits the reaction [Uric Acid results in increased secretion of IL1B protein] (PMID 21051542)
- Phloretin inhibits the reaction [Lipopolysaccharides results in increased expression of IL1RN protein] (PMID 24707119)
- Phloretin inhibits the reaction [Lipopolysaccharides results in increased expression of IL6 protein] (PMID 24707119)
- Phloretin inhibits the reaction [[chromic chloride results in increased activity of INS protein modified form] which results in increased secretion of Adenosine Triphosphate] (PMID 17965850)
- [Ruthenium binds to Phloretin] which results in decreased expression of MTOR protein (PMID 34896434)
- Phloretin inhibits the reaction [Hydrogen Peroxide results in increased expression of NOS3 mRNA] (PMID 20021702)
- Phloretin inhibits the reaction [SLC16A2 protein results in increased uptake of Triiodothyronine] (PMID 28119167)
- Phloretin inhibits the reaction [SLC2A1 protein affects the transport of Glucose] (PMID 14642735)
- Phloretin inhibits the reaction [SLC9A1 protein alternative form affects the transport of [Sodium co-treated with Lithium]] (PMID 12765964)
- Phloretin inhibits the reaction [SYT1 protein results in increased export of Paraquat] (PMID 39059605)
- [Ruthenium binds to Phloretin] which results in increased expression of TP53 protein (PMID 34896434)
- UGT1A10 protein results in increased glucuronidation of Phloretin (PMID 14557274)
- UGT1A7 protein results in increased glucuronidation of Phloretin (PMID 14557274)
- UGT1A8 protein results in increased glucuronidation of Phloretin (PMID 14557274)
- [Ruthenium binds to Phloretin] which results in decreased expression of VEGFA protein (PMID 34896434)

Effects on cell and tissue processes:
- Phloretin inhibits the reaction [SYT1 protein inhibits the reaction [Paraquat results in increased apoptotic process]], in Kidney Tubules, Proximal, Cell Line, Transformed (PMID 39059605)
- [Ruthenium binds to Phloretin] which results in increased apoptotic process, in MCF-7 Cells (PMID 34896434)
- [Ruthenium binds to Phloretin] which results in increased apoptotic process, in Breast, Cell Line, Tumor (PMID 34896434)
- [cupric chloride co-treated with [Resveratrol co-treated with ferulic acid co-treated with Phloretin]] results in increased cell population proliferation, in Gingiva, Fibroblasts, Cells, Cultured (PMID 22770624)
- [cupric chloride co-treated with [tetrahydrocurcumin co-treated with ferulic acid co-treated with Phloretin]] results in increased cell population proliferation, in Gingiva, Fibroblasts, Cells, Cultured (PMID 22770624)
- [Phloretin co-treated with ferulic acid co-treated with Resveratrol] inhibits the reaction [cupric chloride results in decreased cell population proliferation], in Tooth, Periodontal Ligament, Cells, Cultured (PMID 22770624)
- [Phloretin co-treated with ferulic acid co-treated with tetrahydrocurcumin] inhibits the reaction [cupric chloride results in decreased cell population proliferation], in Tooth, Periodontal Ligament, Cells, Cultured (PMID 22770624)
- [Phloretin co-treated with ferulic acid co-treated with tetrahydrocurcumin] inhibits the reaction [nickel chloride results in decreased cell population proliferation], in Gingiva, Fibroblasts, Cells, Cultured (PMID 22770624)
- [Resveratrol co-treated with ferulic acid co-treated with Phloretin] inhibits the reaction [zinc chloride results in decreased cell population proliferation], in Gingiva, Fibroblasts, Cells, Cultured (PMID 22770624)
- [tetrahydrocurcumin co-treated with ferulic acid co-treated with Phloretin] inhibits the reaction [zinc chloride results in decreased cell population proliferation], in Gingiva, Fibroblasts, Cells, Cultured (PMID 22770624)
- Phloretin inhibits the reaction [SYT1 protein inhibits the reaction [Paraquat results in decreased cellular metabolic process]], in Kidney Tubules, Proximal, Cell Line, Transformed (PMID 39059605)
- Phloretin results in decreased cellular metabolic process, in A549 Cells (PMID 26633321)
- Phloretin results in decreased cellular metabolic process, in Liver, Cell Line, Tumor (PMID 26633321)
- Phloretin results in decreased cellular metabolic process, in Hep G2 Cells (PMID 26633321)
- Phloretin results in decreased cellular metabolic process, in HT29 Cells (PMID 26633321)
- [Ruthenium binds to Phloretin] which results in decreased cellular metabolic process, in MCF-7 Cells (PMID 34896434)
- [Ruthenium binds to Phloretin] which results in decreased cellular metabolic process, in Breast, Cell Line, Tumor (PMID 34896434)
- Phloretin inhibits the reaction [[SYT1 protein affects cellular response to paraquat] which results in increased export of Paraquat], in Kidney Tubules, Proximal, Cell Line, Transformed (PMID 39059605)
- [Ruthenium binds to Phloretin] which results in increased chromatin remodeling, in MCF-7 Cells (PMID 34896434)
- [Ruthenium binds to Phloretin] which results in increased chromatin remodeling, in Breast, Cell Line, Tumor (PMID 34896434)
- [[Ruthenium binds to Phloretin] which affects mitotic cell cycle process] which results in increased G0 to G1 transition, in MCF-7 Cells (PMID 34896434)
- [[Ruthenium binds to Phloretin] which affects mitotic cell cycle process] which results in increased G0 to G1 transition, in Breast, Cell Line, Tumor (PMID 34896434)
- [Ruthenium binds to Phloretin] which affects mitotic cell cycle process, in MCF-7 Cells (PMID 34896434)
- [Ruthenium binds to Phloretin] which affects mitotic cell cycle process, in Breast, Cell Line, Tumor (PMID 34896434)
- [[Ruthenium binds to Phloretin] which affects mitotic cell cycle process] which results in increased mitotic S phase, in MCF-7 Cells (PMID 34896434)
- [[Ruthenium binds to Phloretin] which affects mitotic cell cycle process] which results in increased mitotic S phase, in Breast, Cell Line, Tumor (PMID 34896434)
- Phloretin inhibits the reaction [Lithium results in increased phosphate ion transmembrane transport], in Erythrocytes (PMID 12672655)
- Phloretin inhibits the reaction [Sodium results in increased phosphate ion transmembrane transport], in Erythrocytes (PMID 12672655)
- NR1I2 protein promotes the reaction [Phloretin results in decreased positive regulation of glucose import], in Hep G2 Cells (PMID 26616219)
- Phloretin results in decreased positive regulation of glucose import, in Hep G2 Cells (PMID 26616219)
- [Resveratrol co-treated with ferulic acid co-treated with Phloretin] inhibits the reaction [cupric chloride results in increased reactive oxygen species biosynthetic process], in Gingiva, Fibroblasts, Cells, Cultured (PMID 22770624)
- [Resveratrol co-treated with ferulic acid co-treated with Phloretin] inhibits the reaction [nickel chloride results in increased reactive oxygen species biosynthetic process], in Gingiva, Fibroblasts, Cells, Cultured (PMID 22770624)
- [tetrahydrocurcumin co-treated with ferulic acid co-treated with Phloretin] inhibits the reaction [nickel chloride results in increased reactive oxygen species biosynthetic process], in Gingiva, Fibroblasts, Cells, Cultured (PMID 22770624)
- Phloretin inhibits the reaction [SYT1 protein inhibits the reaction [[Paraquat results in increased reactive oxygen species metabolic process] which results in increased abundance of Reactive Oxygen Species]], in Kidney Tubules, Proximal, Cell Line, Transformed (PMID 39059605)
- Phloretin results in decreased thyroid hormone transport, in Hep G2 Cells (PMID 28119167)
